Tri-n-butyltin: biotransformation pathway (enviPath, EAWAG-BBD)

Tri-n-butyltin (TBT) is used as an antifouling agent in ship bottom paints. The pollution caused by TBT is widespread in coastal areas. At concentrations of 1 µg/L or less, TBT can be toxic to many marine organisms, including algae. Some types of microalgae can tolerate a TBT concentration of 25 µg/L and degrade TBT to dibutyltin (DBT), butyltin (MBT) and inorganic tin. This pathway focuses on the microalgal biodegradation of TBT. The steps labeled as A, B, C are possibly catalyzed by enzyme action. beta-Hydroxylation is predominant during the degradation of TBT, however other types of hydroxylation are possible (Lee RF, Valkirs AO, Seligman PF Importance of Microalgae in the Biodegradation of Tributyltin in Estuarine Waters Environ Sci Technol 23: 1515-1518, 1989).